# THF-polyglutamate
KEGG compound C03541
Also called: Tetrahydropteroyl-[gamma-Glu]n; Tetrahydrofolyl-[Glu](n-1); (6S)-H4PteGlu(n); Tetrahydropteroyl-[gamma-Glu]n+1; Tetrahydrofolyl-[Glu](n)

Properties
Formula: C24H30N8O9(C5H7NO3)n-2

Reactions
ATP + THF-polyglutamate(n) + L-Glutamate <=> ADP + Orthophosphate + THF-polyglutamate(n+1) (R04241, EC 6.3.2.17)
THF-polyglutamate + (n-1) H2O <=> Tetrahydrofolate + (n-1) L-Glutamate (R04242, EC 3.4.19.9)

Pathways
Folate biosynthesis (map00790)
Biosynthesis of cofactors (map01240)

Comment
(6S)-H4PteGlu2 (n=2)
(6S)-H4PteGlu3 (n=3)

Cross-references
PubChem: 6345
ChEBI: 28624
